Ligand: SC-51322
Type: synthetic organic

Targets:
1. EP1 receptor [PTGER1] (antagonist, selective; pKi 7.9; human; PMID 10634944)
2. EP3 receptor [PTGER3] (antagonist; pKi 6.2; human; EP3-III isoform; PMID 10634944)